Ligand: bromo-deaza-SAH
Type: synthetic organic

Targets:
DNA methyltransferase 1 [DNMT1] (inhibitor, inhibition; pKi 6.0; human; PMID 23433670)
DOT1 like histone lysine methyltransferase [DOT1L] (inhibitor, inhibition; pIC50 7.1; human; PMID 23433670)
DOT1 like histone lysine methyltransferase [DOT1L] (inhibitor, inhibition; pKi 7.4; human; PMID 23433670)